OCLN: pathway-derived functional interactions
Reactome functional interaction network. Organism: Homo sapiens.

- OCLN is acted on by [catalysis] CASP3.
- OCLN is functionally linked, without direction, to [same complex, shared input] SMURF1, TGFBR2.
- OCLN is functionally linked, without direction, to [same complex] PARD6A, TGFBR1.
- OCLN is functionally linked, without direction, to [shared input] TGFBR3.